Organism: Methanococcus maripaludis (strain C6 / ATCC BAA-1332)

Sub-pathway: FMN from riboflavin (CTP route)
Step 1 of 1: Riboflavin kinase, gene ribK (MmarC6_0768), UniProt A9A8B2, EC 2.7.1.161
  riboflavin + CTP = CDP + FMN + H(+) [RHEA:25021]
  Cofactors: Mg(2+)
  Evidence for the pathway: by sequence model

Pathway: FMN biosynthesis (cofactor biosynthesis) in Methanococcus maripaludis (strain C6 / ATCC BAA-1332).
